Mechanisms promoting regulatory T cell (Treg) development and immunosuppression in the tumor microenvironment
Mechanisms of human FoxP3+ Treg cell development and function in health and disease. M. Attias, et al. Clin Exp Immunol. 2019 Jul;197(1):36-51. PMC6591147, F3

Mechanisms promoting regulatory T cell (Treg) development and immunosuppression in the tumor microenvironment. A, Treg cells are recruited to the tumor through chemokine attraction. B, Interaction of Treg cells with antigen‐presenting cells (APCs) through cytotoxic T lymphocyte antigen (CTLA)‐4 deprive T effector (Teff) cells of co‐stimulatory signals, polarizes dendritic cells (DCs) towards a tolerogenic phenotype and induces the expression of indoleamine 2,3‐dioxygenase (IDO), which catabolizes metabolites, thereby inducing Teff cell apoptosis. Furthermore, it inhibits the reprogramming of Treg cells into Th17 cells by suppressing interleukin (IL)‐6 secretion and promotes Treg cell lineage stability by inhibiting the transient mammalian target of rapamycin complex 1/protein kinase B (mTORC2/Akt) pathway. C, Tumor cells express programmed cell death ligand 1 (PD‐L1), which binds programmed cell death 1 (PD‐1) at the surface of Treg cells. The PD‐1 pathway stabilizes forkhead box protein 3 (FoxP3) expression by inhibiting the phosphoinositide‐3‐kinase (PI3K)/Akt pathway and synergizes with transforming growth factor (TGF)‐β by diminishing the level of Smad3 necessary to promote the conversion of naïve CD4+ T cells into peripheral (p)Treg cells, while inducing Teff cell exhaustion.

Text mining of the figure suggests these Homo sapiens genes: CCL22, SMAD3, CCR4, SMAD4, CDK2, CD86, FOXP3
